Fatty Acid Metabolism in an organism that the file does not name
Subsystem of Published model iCB925, a genome-scale metabolic model of an organism that the file does not name. It holds 1 reaction and 2 genes.
The model file names no subsystems; reactions are grouped by the subsystem or pathway that their identifiers have in BiGG, VMH, KEGG or MetaCyc, so a group may be only a fragment of its pathway.

1. Butanoyl-CoA:acetyl-CoA C-butanoyltransferase (ACACT2), EC 2.3.1.16, 2.3.1.9
   accoa + btcoa ⇌ 3ohcoa + coa  (cytoplasm)
   Genes: Cbei_0411 or Cbei_3630

Genes: Cbei_0411, Cbei_3630